Organism: Neisseria meningitidis serogroup B (strain ATCC BAA-335 / MC58)

Member: Putative 8-amino-7-oxononanoate synthase, gene bioF (NMB0472), UniProt Q9K0U0, EC 2.3.1.47
  6-carboxyhexanoyl-[ACP] + L-alanine + H(+) = (8S)-8-amino-7-oxononanoate + holo-[ACP] + CO2 [RHEA:42288]
  Cofactors: pyridoxal 5'-phosphate
Member: Pimeloyl-[acyl-carrier protein] methyl ester esterase, gene bioH (NMB0270), UniProt Q9K197, EC 3.1.1.85
  6-carboxyhexanoyl-[ACP] methyl ester + H2O = 6-carboxyhexanoyl-[ACP] + methanol + H(+) [RHEA:42700]
  Location: Cytoplasm
  Function: The physiological role of BioH is to remove the methyl group introduced by BioC when the pimeloyl moiety is complete. It allows to synthesize pimeloyl-ACP via the fatty acid synthetic pathway through the hydrolysis of the ester bonds of pimeloyl-ACP esters.
  Evidence for the pathway: by sequence model

Sub-pathway: biotin from 7,8-diaminononanoate
Step 1 of 2: ATP-dependent dethiobiotin synthetase BioD, gene bioD (NMB0733), UniProt Q9K085, EC 6.3.3.3
  (7R,8S)-7,8-diammoniononanoate + CO2 + ATP = (4R,5S)-dethiobiotin + ADP + phosphate + 3 H(+) [RHEA:15805]
  Cofactors: Mg(2+)
  Location: Cytoplasm
  Function: Catalyzes a mechanistically unusual reaction, the ATP-dependent insertion of CO2 between the N7 and N8 nitrogen atoms of 7,8-diaminopelargonic acid (DAPA, also called 7,8-diammoniononanoate) to form a ureido ring.
  Evidence for the pathway: by sequence model
Step 2 of 2: Biotin synthase, gene bioB1 (NMB1146), UniProt Q9JRW7, EC 2.8.1.6
  (4R,5S)-dethiobiotin + (sulfur carrier)-SH + 2 reduced [2Fe-2S]-[ferredoxin] + 2 S-adenosyl-L-methionine = (sulfur carrier)-H + biotin + 2 5'-deoxyadenosine + 2 L-methionine + 2 oxidized [2Fe-2S]-[ferredoxin] [RHEA:22060]
  Cofactors: [4Fe-4S] cluster, [2Fe-2S] cluster
  Function: Catalyzes the conversion of dethiobiotin (DTB) to biotin by the insertion of a sulfur atom into dethiobiotin via a radical-based mechanism.
  Evidence for the pathway: by sequence model

Pathway: biotin biosynthesis (cofactor biosynthesis) in Neisseria meningitidis serogroup B (strain ATCC BAA-335 / MC58).
